Organism: Pyrobaculum arsenaticum (strain DSM 13514 / JCM 11321 / PZ6)

Sub-pathway: riboflavin from 2-hydroxy-3-oxobutyl phosphate and 5-amino-6-(D-ribitylamino)uracil
Step 1 of 2: 6,7-dimethyl-8-ribityllumazine synthase, gene ribH (Pars_1720), UniProt A4WLK4, EC 2.5.1.78
  (2S)-2-hydroxy-3-oxobutyl phosphate + 5-amino-6-(D-ribitylamino)uracil = 6,7-dimethyl-8-(1-D-ribityl)lumazine + phosphate + 2 H2O + H(+) [RHEA:26152]
  Function: Catalyzes the formation of 6,7-dimethyl-8-ribityllumazine by condensation of 5-amino-6-(D-ribitylamino)uracil with 3,4-dihydroxy-2-butanone 4-phosphate. This is the penultimate step in the biosynthesis of riboflavin.
  Evidence for the pathway: by sequence model

Pathway: riboflavin biosynthesis (cofactor biosynthesis) in Pyrobaculum arsenaticum (strain DSM 13514 / JCM 11321 / PZ6).
